Mfsd10 (MGI:MGI:1915544)
Organism: Mus musculus
Type: Gene Ontology causal activity model

Annotated activities:
- Slc75a1 acts causally upstream of or within sodium-independent organic anion transport [PMID 18638446]
- Slc75a1 has transmembrane transporter activity [PMID 18638446]
Other statements:
- Slc75a1 (located in brush border membrane) [PMID 18638446]
- Slc75a1 (located in cytoplasmic vesicle membrane) [PMID 18638446]